Molybdopterin biosynthesis in Arabidopsis thaliana (Mouse-ear cress)

Class: Cofactor biosynthesis

Member: Molybdenum cofactor sulfurase, gene ABA3 (At1g16540), UniProt Q9C5X8, EC 2.8.1.9
  Mo-molybdopterin + L-cysteine + AH2 = thio-Mo-molybdopterin + L-alanine + A + H2O [RHEA:42636] PMID:11553608, PMID:15561708
  Cofactors: pyridoxal 5'-phosphate
  Function: Sulfurates the molybdenum cofactor. Sulfation of molybdenum is essential for xanthine dehydrogenase (XDH) and aldehyde oxidase (ADO) enzymes in which molybdenum cofactor is liganded by 1 oxygen and 1 sulfur atom in active form. Modulates cold stress- and osmotic stress-responsive gene expression by acting as key regulator of abscisic acid (ABA) biosynthesis.
  Evidence for the pathway: experimental (PMID:11553608)
Member: ABC transporter B family member 25, mitochondrial, gene ABCB25 (At5g58270), UniProt Q9LVM1
  Location: Mitochondrion inner membrane; Multi-pass membrane protein
  Function: Performs an essential function in the generation of cytoplasmic iron-sulfur proteins by mediating export of Fe/S cluster precursors synthesized by NFS1 and other mitochondrial proteins. Not required for mitochondrial and plastid Fe-S enzymes. Probably involved in the export of cyclic pyranopterin monophosphate (cPMP) from mitochondria into the cytosol. Mediates glutathione-dependent resistance to heavy metals such as cadmium and lead, as well as their transport from roots to leaves. Regulates nonprotein thiols (NPSH) and the cellular level of glutathione (GSH).
Member: Molybdopterin synthase sulfur carrier subunit, gene At4g10100, UniProt Q9S7A3
  Location: Cytoplasm
  Function: Acts as a sulfur carrier required for molybdopterin biosynthesis. Component of the molybdopterin synthase complex that catalyzes the conversion of precursor Z into molybdopterin by mediating the incorporation of 2 sulfur atoms into precursor Z to generate a dithiolene group. In the complex, serves as sulfur donor by being thiocarboxylated (-COSH) at its C-terminus by MOCS3. After interaction with MOCS2B, the sulfur is then transferred to precursor Z to form molybdopterin.
  Evidence for the pathway: by sequence model
Member: Molybdopterin biosynthesis protein CNX1, gene CNX1 (At5g20990), UniProt Q39054, EC 2.10.1.1, 2.7.7.75
  adenylyl-molybdopterin + molybdate = Mo-molybdopterin + AMP + H(+) [RHEA:35047]
  molybdopterin + ATP + H(+) = adenylyl-molybdopterin + diphosphate [RHEA:31331]
  Cofactors: Mg(2+)
  Regulation: Inhibited by copper and tungsten.
  Function: Catalyzes two steps in the biosynthesis of the molybdenum cofactor. In the first step, molybdopterin is adenylated. Subsequently, molybdate is inserted into adenylated molybdopterin and AMP is released.
Member: GTP 3',8-cyclase, gene CNX2 (At2g31955), UniProt Q39055, EC 4.1.99.22
  GTP + AH2 + S-adenosyl-L-methionine = (8S)-3',8-cyclo-7,8-dihydroguanosine 5'-triphosphate + 5'-deoxyadenosine + L-methionine + A + H(+) [RHEA:49576]
  Cofactors: [4Fe-4S] cluster
  Location: Mitochondrion matrix
Member: Cyclic pyranopterin monophosphate synthase, gene CNX3 (At1g01290), UniProt Q39056, EC 4.6.1.17
  (8S)-3',8-cyclo-7,8-dihydroguanosine 5'-triphosphate = cyclic pyranopterin phosphate + diphosphate [RHEA:49580]
  Location: Mitochondrion matrix
  Function: Catalyzes the conversion of (8S)-3',8-cyclo-7,8-dihydroguanosine 5'-triphosphate to cyclic pyranopterin monophosphate (cPMP).
Member: Molybdopterin synthase catalytic subunit, gene MOCS2 (At2g43760), UniProt O22827, EC 2.8.1.12
  2 [molybdopterin-synthase sulfur-carrier protein]-C-terminal-Gly-aminoethanethioate + cyclic pyranopterin phosphate + H2O = molybdopterin + 2 [molybdopterin-synthase sulfur-carrier protein]-C-terminal Gly-Gly + 2 H(+) [RHEA:26333]
  Location: Cytoplasm
  Function: Catalytic subunit of the molybdopterin synthase complex, a complex that catalyzes the conversion of precursor Z into molybdopterin. Acts by mediating the incorporation of 2 sulfur atoms from thiocarboxylated MOCS2A into precursor Z to generate a dithiolene group.
  Evidence for the pathway: by sequence model
Member: Adenylyltransferase and sulfurtransferase MOCS3, gene MOCS3 (At5g55130), UniProt Q9ZNW0, EC 2.7.7.80, 2.8.1.11
  [molybdopterin-synthase sulfur-carrier protein]-C-terminal Gly-Gly + ATP + H(+) = [molybdopterin-synthase sulfur-carrier protein]-C-terminal Gly-Gly-AMP + diphosphate [RHEA:43616]
  [molybdopterin-synthase sulfur-carrier protein]-C-terminal Gly-Gly-AMP + S-sulfanyl-L-cysteinyl-[cysteine desulfurase] + AH2 = [molybdopterin-synthase sulfur-carrier protein]-C-terminal-Gly-aminoethanethioate + L-cysteinyl-[cysteine desulfurase] + A + AMP + 2 H(+) [RHEA:48612]
  Cofactors: Zn(2+)
  Location: Cytoplasm
  Evidence for the pathway: by sequence model
